Possible Homo sapiens genes, matched automatically to the figure's text: DNASE1, TLR7, TLR9, JAK1, TYK2, MYD88, PDC

Caption: Therapeutics in development target the IFN pathway in SLE. Therapeutics targeting various aspects of the IFN pathway are in different stages of development, ranging from those that target the IFN producing cell, the pDC, to various parts of the IFN signaling machinery, IFN itself, or its receptor.
Paper: Targeted therapeutics in SLE: emerging strategies to modulate the interferon pathway. Shereen Oon, et al. Clin Transl Immunology. 2016 May;5(5):e79. PMC4910120, F4
Pathway figure: Therapeutics in development target the IFN pathway in SLE
